Complex: Lab-Grb2 complex, BCR stimulated
Species: Mus musculus
Database: CORUM
Description: LAB could be phosphorylated upon stimulation of splenocytes via the BCR by the Syk tyrosine kinase. The authors describe that LAB subsequently associates with Grb2, thereby recruiting Grb2 and Grb2-associated proteins to lipid rafts at the membrane.
Functions: signaling; B cell mediated immunity; B cell differentiation; plasma membrane
Cell line: B-cell
Purification: anti bait coimmunoprecipitation
Reference: PMID 12514734

Subunits (2):
- Grb2 (growth factor receptor bound protein 2): Growth factor receptor-bound protein 2
- Lat2 (linker for activation of T cells family, member 2): Linker for activation of T-cells family member 2
